Major reactions and regulatory controls involved in the arginine utilization pathway
Combined Effect of Improved Cell Yield and Increased Specific Productivity Enhances Recombinant Enzyme Production in Genome-Reduced Bacillus subtilis Strain MGB874  . Kenji Manabe, et al. Appl Environ Microbiol. 2011 Dec;77(23):8370-8381. PMC3233064, F4

Major reactions and regulatory controls involved in the arginine utilization pathway. The enzymes and transporters shown in this figure are indicated as follows: ArtPQM, high-affinity arginine transporter; RocE and RocC, putative arginine permeases; RocF, arginase; RocB, putative citrullinase (); RocD, ornithine aminotransferase; RocA, Δ1-pyrroline-5-carboxylate dehydrogenases; RocG, glutamate dehydrogenase; and GltAB, glutamate synthase. RocR is a positive regulator of the genes involved in the arginine degradation pathway and is activated in the presence of ornithine. GltC is a positive regulator of gltAB and is inhibited by the glutamate dehydrogenase RocG ().
